MNXR201386: reaction in the MetaNetX namespace

Reaction: o-quinone methide (MNXM1376294) + peniphenone D (MNXM1376300) + H(+) (MNXM1) = penilactone A (MNXM1376302)
Mass and charge balanced.
Compounds:
- o-quinone methide (MNXM1376294; chebi:188927), C10H10O3, charge 0, SMILES C=C1C(=O)C(C)=CC(C(C)=O)=C1O
- peniphenone D (MNXM1376300; chebi:188935), C15H15O6, charge -1, SMILES CC(=O)C1=CC(C)=C(O)C(CC2=C([O-])[C@@H](C)OC2=O)=C1O
- H(+) (MNXM1; mnx:PROTON), H, charge 1, SMILES [H+]
- penilactone A (MNXM1376302; chebi:188937), C25H26O9, charge 0, SMILES CC(=O)C1=CC(C)=C2O[C@@]3(O)[C@@H](C)OC(=O)[C@@]3(CC3=C(O)C(C)=CC(C(C)=O)=C3O)CC2=C1O

The same reaction in each source database:
- Rhea 70099: peniphenone D + o-quinone methide + H(+) = penilactone A
